Pathway figure: Proposed piperine-metabolizing pathway in R
Paper: A new amidohydrolase and β-oxidation–like pathway for piperine catabolism in soil actinomycetes. Pu Jian, et al. J Biol Chem. 2025 Dec;301(12). PMC12753220, F5

Caption: Proposed piperine-metabolizing pathway in R. ruber No. 14.Solid arrows indicate the confirmed reaction steps, and dashed arrows indicate the proposed reaction steps. The green squares indicate the predicted intermediates that have not been detected by LC-MS
